MNXR191059: Fatty acyl CoA synthase n C160CoA

Reaction: tetradecanoyl-CoA + malonyl-CoA + 3 H(+) + 2 NADPH = hexadecanoyl-CoA + CO2 + 2 NADP(+) + CoA + H2O
Mass and charge balanced.
Compounds:
- tetradecanoyl-CoA (MNXM1104283; chebi:57385), C35H58N7O17P3S, charge -4, SMILES CCCCCCCCCCCCCC(=O)SCCNC(=O)CCNC(=O)[C@H](O)C(C)(C)COP(=O)([O-])OP(=O)([O-])OC[C@H]1O[C@@H](N2C=NC3=C2N=CN=C3N)[C@H](O)[C@@H]1OP(=O)([O-])[O-]
- malonyl-CoA (MNXM1106093; chebi:57384), C24H33N7O19P3S, charge -5, SMILES CC(C)(COP(=O)([O-])OP(=O)([O-])OC[C@H]1O[C@@H](N2C=NC3=C2N=CN=C3N)[C@H](O)[C@@H]1OP(=O)([O-])[O-])[C@@H](O)C(=O)NCCC(=O)NCCSC(=O)CC(=O)[O-]
- H(+) (MNXM1; mnx:PROTON), H, charge 1, SMILES [H+]
- NADPH (MNXM738702; chebi:57783), C21H26N7O17P3, charge -4, SMILES NC(=O)C1=CN([C@@H]2O[C@H](COP(=O)([O-])OP(=O)([O-])OC[C@H]3O[C@@H](N4C=NC5=C4N=CN=C5N)[C@H](OP(=O)([O-])[O-])[C@@H]3O)[C@@H](O)[C@H]2O)C=CC1
- hexadecanoyl-CoA (MNXM1106160; chebi:57379), C37H62N7O17P3S, charge -4, SMILES CCCCCCCCCCCCCCCC(=O)SCCNC(=O)CCNC(=O)[C@H](O)C(C)(C)COP(=O)([O-])OP(=O)([O-])OC[C@H]1O[C@@H](N2C=NC3=C2N=CN=C3N)[C@H](O)[C@@H]1OP(=O)([O-])[O-]
- CO2 (MNXM13; chebi:16526), CO2, charge 0, SMILES O=C=O
- NADP(+) (MNXM5; chebi:58349), C21H25N7O17P3, charge -3, SMILES NC(=O)C1=CC=C[N+]([C@@H]2O[C@H](COP(=O)([O-])OP(=O)([O-])OC[C@H]3O[C@@H](N4C=NC5=C4N=CN=C5N)[C@H](OP(=O)([O-])[O-])[C@@H]3O)[C@@H](O)[C@H]2O)=C1
- CoA (MNXM727276; chebi:57287), C21H32N7O16P3S, charge -4, SMILES CC(C)(COP(=O)([O-])OP(=O)([O-])OC[C@H]1O[C@@H](N2C=NC3=C2N=CN=C3N)[C@H](O)[C@@H]1OP(=O)([O-])[O-])[C@@H](O)C(=O)NCCC(=O)NCCS
- H2O (WATER; mnx:WATER), H2O, charge 0, SMILES [H]O[H]
EC numbers: 2.3.1.86 (fatty-acyl-CoA synthase system)

The same reaction in each source database:
- BiGG FAS160COA (Fatty acyl CoA synthase n C160CoA): CO2 CO2 + Coenzyme A + H2O H2O + 2 Nicotinamide adenine dinucleotide phosphate + Palmitoyl-CoA (n-C16:0CoA) = 3 H+ + Malonyl CoA C24H33N7O19P3S + 2 Nicotinamide adenine dinucleotide phosphate - reduced + Tetradecanoyl-CoA (n-C14:0CoA)
- ModelSEED rxn09431 (fatty-acyl-CoA synthase (n-C16:0CoA); FAS160COA): 2 NADPH + 3 H+ + Malonyl-CoA + Myristoyl-CoA = H2O + 2 NADP + CoA + CO2 + Palmitoyl-CoA
- VMH FAS160COA: 3 h + 2 Nicotinamide adenine dinucleotide phosphate - reduced + Tetradecanoyl-CoA (n-C14:0CoA) + Malonyl-CoA => Water + 2 Nicotinamide adenine dinucleotide phosphate + Carbon dioxide + Coenzyme A + Palmitoyl-CoA (n-C16:0CoA)
